SIAH1 (seven in absentia homolog 1 (Drosophila))
Signalling relations curated in SPIKE. Organism: Homo sapiens.

- Member of: Siah1-sip E3 ligase (complex)
- Upstream: TP53 activates (+) SIAH1 by transcription regulation. Extracted automatically from Kegg XML filespath:hsa04310 [Iwai 2004, PMID 15326481]
- Upstream: ATM inhibits (-) SIAH1 by phosphorylation [Bitomsky 2009, PMID 19788416]
- Downstream: SIAH1 inhibits (-) CTNNB1 by ubiquitination [Liu 2001, PMID 11389840]
- Downstream: SIAH1 inhibits (-) HIPK2 by ubiquitination [Bitomsky 2009, PMID 19788416]
- Interacts with: MRPL18 (IP) [PMID 16713569]; POU2AF1 (IP) [PMID 16713569]; PEG3 (IP) [PMID 16713569]; APC (IP) [PMID 11389840, 16713569]; UBE2V2 (Y2H) [PMID 19549727]; UBE2I (IP) [PMID 16713569]; UBE2D1 (IP) [PMID 16713569, 19549727]; UBE2D2 (Y2H) [PMID 19549727]; UBE2D3 (Y2H) [PMID 19549727]; RAPSN (IP) [PMID 16713569]; ATN1 (IP) [PMID 16713569]; CDK5RAP2 (IP) [PMID 16713569]; BAG1 (IP) [PMID 16713569]; KIF5B (IP) [PMID 16713569]; KHDRBS3 (IP) [PMID 16189514, 16713569]; EIF3J (IP) [PMID 16713569]; SARM1 (IP) [PMID 16713569]; COPS7B (IP) [PMID 16713569]; AFF4 (Y2H) [PMID 16189514, 17145710]; RASSF8 (IP) [PMID 16713569]; RSPH3 (IP) [PMID 16713569]; NRG3 (IP) [PMID 16713569]; KIF2A (IP) [PMID 16713569]; TUBA3C (IP) [PMID 16713569]; TUBA4A (IP) [PMID 16713569]
- Interacts with: NUMB (IP) [PMID 16713569]; SFT2D1 (IP) [PMID 16713569]; HDGF (IP) [PMID 16713569]; TBL1X (IP) [PMID 11389839, 16713569]; ATF2 (IP) [PMID 16713569]; SYP (IP) [PMID 11786535, 16713569]; SURF4 (IP) [PMID 16713569]; KIF22 (IP) [PMID 16713569]; SDHAF4 (IP) [PMID 16713569]; UBE2D4 (Y2H) [PMID 19690564]; MRTFB (IP) [PMID 16713569]; TUBA8 (IP) [PMID 16713569]; GOPC (IP) [PMID 16713569]; DAB1 (IP) [PMID 16713569]; LIPT1 (IP) [PMID 16713569]; SKP1 (IP) [PMID 16713569]; NHERF2 (IP) [PMID 12421809, 16713569]; HYI (IP) [PMID 16713569]; BRD3 (IP) [PMID 16713569]; SCRIB (IP) [PMID 16713569]; UBE2K (Y2H) [PMID 19549727]; RPL9 (IP) [PMID 16713569]; DCC (IP) [PMID 16713569]; CACYBP (IP) [PMID 11389839, 16713569]; ZMYND10 (Y2H) [PMID 19549727]
- Interacts with: HIPK3 (IP) [PMID 15231748, 16713569]